MNXR200081: reaction in the MetaNetX namespace

Reaction: thromboxane B3 (MNXM740947) = TXA3 (MNXM88349) + H2O (WATER)
Mass and charge balanced.
Compounds:
- thromboxane B3 (MNXM740947; chebi:84444), C20H32O6, charge 0, SMILES CC/C=C\C[C@H](O)/C=C/[C@H]1OC(O)C[C@H](O)[C@@H]1C/C=C\CCCC(=O)O
- TXA3 (MNXM88349; chebi:165349), C20H30O5, charge 0, SMILES CC/C=C\C[C@H](O)/C=C/[C@H]1O[C@H]2C[C@H](O2)[C@@H]1C/C=C\CCCC(=O)O
- H2O (WATER; mnx:WATER), H2O, charge 0, SMILES [H]O[H]

The same reaction in each source database:
- MetaCyc RXN-23493: thromboxane A3 + H2O => thromboxane B3
